Operon: ydgH
Species: Escherichia coli K-12 MG1655
Database: RegulonDB 14.5
Location: 1678427-1679371, forward strand
Promoter sequences: the transcription start is the capital letter

Genes in order:
1. ydgH (b1604): DUF1471 domain-containing protein YdgH

Transcription units:
- ydgH; repressed by Nac. Weak evidence.
